Lipid metabolism in Psidium guajava (Guava) (Psidium pyriferum)

Class: Lipid metabolism

Member: Fatty acid 13-hydroperoxide lyase, chloroplastic, gene HPL, UniProt Q9AUD8, EC 4.2.99.-
  (13S)-hydroperoxy-(9Z,11E,15Z)-octadecatrienoate => (9Z,11E)-12-(1'-hydroxy-3'Z-hexenyloxy)-dodecadienoate [RHEA:83919] PMID:10941871, PMID:14984738
  Cofactors: heme
  Location: Plastid, chloroplast outer membrane; Single-pass membrane protein; Intermembrane side
  Function: Cytochrome P450 of the CYP74B subfamily with 13-hydroperoxide lyase activity (PubMed:10941871, PubMed:14984738). Metabolizes preferentially (13S)-hydroperoxy-linolenic acid, also called (13S)-hydroperoxy-(9Z,11E,15Z)-octadecatrienoate (13-HPOT), and, with a lower efficiency, (13S)-hydroperoxy-linoleic acid, (9S)-hydroperoxy-linoleic acid and (15S)-hydroperoxy-eicosatetraenoic acid (PubMed:10941871). 13-HPOT is used as substrate to produce (9Z,11E)-12-(1'-hydroxy-3'Z-hexenyloxy)-dodecadienoate, a short-lived fatty acid hemiacetal spontaneously converted into 12-oxododec-9(Z)-enoic acid and 3(Z)-hexenal (PubMed:10941871, PubMed:14984738).
  Evidence for the pathway: experimental (PMID:10941871, PMID:14984738)
